two-component system, response regulator PhcR
KEGG ortholog K19622
Symbol: phcR

## Pathways
- Two-component system (map02020)

## Functional classification
- KEGG Orthology (KO) > Brite Hierarchies > Protein families: signaling and cellular processes > Two-component system
- Two-component system > Other families > PhcS-PhcRQ

## Cross-references
- COG: COG0642 COG0784
- GO: 0000156

## References
- Clough SJ et al. A two-component system in Ralstonia (Pseudomonas) solanacearum modulates production of PhcA-regulated virulence factors in response to 3-hydroxypalmitic acid methyl ester. J Bacteriol 179:3639-48 (1997) PMID:9171411
- Genin S and Denny TP. Pathogenomics of the Ralstonia solanacearum species complex. Annu Rev Phytopathol 50:67-89 (2012) doi:10.1146/annurev-phyto-081211-173000
